Organism: Saccharomyces cerevisiae S288C
Assembly: Homodimer

Components:
1. SYP1 (Suppressor of yeast profilin deletion, UniProt P25623), 2 copies

PDB structures: 3g9g
Evidence: physical interaction evidence used in manual assertion (ECO:0000353); intact:EBI-7189718
References: PMID 19713939

Complex: SYP1 endocytic adapter complex
Complex Portal accession: CPX-2146

Acts as a component of the machinery that drives clathrin-mediated endocytosis in budding yeast. Plays a role in the distribution of endocytic sites. Recruits Ede1 (P34216) which is important for endocytic site formation. Negatively regulates the WAS-Arp2/3 complex that helps choreograph the precise timing of actin assembly during endocytosis. Also functions in polarized cell growth.

Properties: Crescent-shaped homodimer. Two monomers related by a two-fold symmetry axis in the crystal interact tightly to form an antiparallel dimer with an extensive buried surface area.

Gene Ontology: Syp1 complex (GO:1990252); positive regulation of endocytosis (GO:0045807); unidimensional cell growth (GO:0009826); budding cell bud growth (GO:0007117); cellular bud neck (GO:0005935); endocytic patch (GO:0061645)